2,5-didehydrogluconate reductase (2-dehydro-L-gulonate-forming)
EC 1.1.1.346
Class: Oxidoreductases > Acting on the CH-OH group of donors > With NAD+ or NADP+ as acceptor
Systematic name: 2-dehydro-D-gluconate:NADP+ 2-oxidoreductase (2-dehydro-L-gulonate-forming)
Also called: 2,5-diketo-D-gluconate-reductase (ambiguous); YqhE reductase; dkgA (gene name); dkgB (gene name)

Reaction
- 2-dehydro-L-gulonate + NADP+ = 2,5-didehydro-D-gluconate + NADPH + H+

Reactions in KEGG
- 2-Dehydro-L-idonate + NADP+ <=> 2,5-Didehydro-D-gluconate + NADPH + H+ (R08878)

Substrates
- 2-dehydro-L-gulonate; NADP+

Products
- 2,5-didehydro-D-gluconate; NADPH; H+

Comment
- The enzyme is involved in ketogluconate metabolism, and catalyses the reaction in vivo in the reverse direction to that shown [1]. It is used in the commercial microbial production of ascorbate. cf. EC 1.1.1.274, 2,5-didehydrogluconate reductase (2-dehydro-D-gluconate-forming).

Orthologs
- 2,5-diketo-D-gluconate reductase B (dkgB, K06222): E. coli dkgB
- 2,5-diketo-D-gluconate reductase A (dkgA, K06221): E. coli dkgA

History
- EC 1.1.1.346 created 2013

References
- Sonoyama T and Kobayashi K. Purification and properties of two 2,5-diketo-D-gluconate reductases from a mutant strain derived from Corynebacterium sp. J Ferment Technol 65:311-317 (1987)
- Miller JV et al. Purification and characterization of 2,5-diketo-D-gluconate reductase from Corynebacterium sp. J Biol Chem 262:9016-20 (1987) PMID:3597405
- Yum DY et al. Identification of the yqhE and yafB genes encoding two 2, 5-diketo-D-gluconate reductases in Escherichia coli. Appl Environ Microbiol 65:3341-6 (1999) PMID:10427017
- Maremonti M et al. Characterisation of 2,5-diketo-D-gluconic acid reductase from Corynebacterium sp. Biotechnology Letters 18:845-850 (1996)
- Khurana S et al. Crystal structure of 2,5-diketo-D-gluconic acid reductase A complexed with NADPH at 2.1-A resolution. Proc Natl Acad Sci U S A 95:6768-73 (1998) PMID:9618487
